RHEA:53840: 3alpha,7alpha-dihydroxy-12-oxo-5beta-cholanate + NADP(+) = 7,12-dioxo-lithocholate + NADPH + H(+)

Left side:
- 3alpha,7alpha-dihydroxy-12-oxo-5beta-cholanate [3α,7α-dihydroxy-12-oxo-5β-cholanate]: CHEBI:11901; formula C24H37O5, charge -1; SMILES C[C@H](CCC(=O)[O-])[C@H]1CC[C@H]2[C@@H]3[C@H](O)C[C@@H]4C[C@H](O)CC[C@]4(C)[C@H]3CC(=O)[C@]12C
- NADP(+) [NADP(3−)]: CHEBI:58349; formula C21H25N7O17P3, charge -3; SMILES NC(=O)c1ccc[n+]([C@@H]2O[C@H](COP(=O)([O-])OP(=O)([O-])OC[C@H]3O[C@@H](n4cnc5c(N)ncnc54)[C@H](OP(=O)([O-])[O-])[C@@H]3O)[C@@H](O)[C@H]2O)c1
Right side:
- 7,12-dioxo-lithocholate [7,12-dioxolithocholate]: CHEBI:137789; formula C24H35O5, charge -1; SMILES C[C@H](CCC(=O)[O-])[C@H]1CC[C@H]2[C@@H]3C(=O)C[C@@H]4C[C@H](O)CC[C@]4(C)[C@H]3CC(=O)[C@]12C
- NADPH [NADPH(4−)]: CHEBI:57783; formula C21H26N7O17P3, charge -4; SMILES NC(=O)C1=CN([C@@H]2O[C@H](COP(=O)([O-])OP(=O)([O-])OC[C@H]3O[C@@H](n4cnc5c(N)ncnc54)[C@H](OP(=O)([O-])[O-])[C@@H]3O)[C@@H](O)[C@H]2O)C=CC1
- H(+) [hydron]: CHEBI:15378; formula H, charge 1; SMILES [H+]
Reaction SMILES (left to right): [H][C@@]12C[C@H](O)CC[C@]1(C)[C@@]1([H])CC(=O)[C@@]3(C)[C@@]([H])(CC[C@]3([H])[C@H](C)CCC(=O)[O-])[C@]1([H])[C@H](O)C2.NC(=O)C1=CC=C[N+]([C@@H]2O[C@H](COP(=O)([O-])OP(=O)([O-])OC[C@H]3O[C@@H](N4C=NC5=C4N=CN=C5N)[C@H](OP(=O)([O-])[O-])[C@@H]3O)[C@@H](O)[C@H]2O)=C1>>[H][C@]12CC(=O)[C@@]3([H])[C@]4([H])CC[C@]([H])([C@H](C)CCC(=O)[O-])[C@@]4(C)C(=O)C[C@]3([H])[C@@]1(C)CC[C@@H](O)C2.NC(=O)C1=CN([C@@H]2O[C@H](COP(=O)([O-])OP(=O)([O-])OC[C@H]3O[C@@H](N4C=NC5=C4N=CN=C5N)[C@H](OP(=O)([O-])[O-])[C@@H]3O)[C@@H](O)[C@H]2O)C=CC1.[H+]
Status: approved, chemically balanced.

Enzymes curated in Swiss-Prot (1 proteins, 1 organisms):
- Clostridium sardiniense (Clostridium absonum): hdha, 7alpha-hydroxysteroid dehydrogenase (G9FRD7; physiological direction left-to-right; experimental; PMID:22198717)

Literature: PMID:22198717
